Reaction: UDP + alpha-lactose + H(+) = UDP-alpha-D-galactose + beta-D-glucose
Mass and charge balanced.
Compounds:
- UDP (MNXM1102128; chebi:58223), C9H11N2O12P2, charge -3, SMILES O=C1C=CN([C@@H]2O[C@H](COP(=O)([O-])OP(=O)([O-])[O-])[C@@H](O)[C@H]2O)C(=O)N1
- alpha-lactose (MNXM1104434; chebi:36219), C12H22O11, charge 0, SMILES OC[C@H]1O[C@@H](O[C@H]2[C@H](O)[C@@H](O)[C@@H](O)O[C@@H]2CO)[C@H](O)[C@@H](O)[C@H]1O
- H(+) (MNXM1; mnx:PROTON), H, charge 1, SMILES [H+]
- UDP-alpha-D-galactose (MNXM1104754; chebi:66914), C15H22N2O17P2, charge -2, SMILES O=C1C=CN([C@@H]2O[C@H](COP(=O)([O-])OP(=O)([O-])O[C@H]3O[C@H](CO)[C@H](O)[C@H](O)[C@H]3O)[C@@H](O)[C@H]2O)C(=O)N1
- beta-D-glucose (MNXM1364060; chebi:15903), C6H12O6, charge 0, SMILES OC[C@H]1O[C@@H](O)[C@H](O)[C@@H](O)[C@@H]1O

The same reaction in each source database:
- ModelSEED: UDP-galactose + beta-D-Glucose = UDP + LACT

Names: UDP-galactose:D-glucose 4-beta-D-galactotransferase; N-acetyllactosamine synthase; R06067; UDP-galactose-glucose galactosyltransferase; UDP-galactose:D-glucose 4-beta-D-galactosyltransferase; lactose synthase; lactose synthetase; uridine diphosphogalactose-glucose galactosyltransferase
EC numbers: 2.4.1.22 (lactose synthase)
Source identifiers: ModelSEED rxn15570
MetaNetX MNXR173455
